enabled by PSO2 Scer
GO-CAM causal activity model. Organism: Saccharomyces cerevisiae S288C.

Activities:
1. 5'-3' exonuclease activity, enabled by PSO2 [direct assay: PMID 35482533]
   occurs in: mitochondrial matrix [PMID 35482533]
   part of: DNA repair [PMID 35482533]

Gene products: PSO2